Coenzyme A biosynthesis in Gluconobacter oxydans (strain 621H) (Gluconobacter suboxydans)

Class: Cofactor biosynthesis

Sub-pathway: CoA from (R)-pantothenate
Step 1 of 5: Type III pantothenate kinase, gene coaX (GOX0081), UniProt Q5FUV0, EC 2.7.1.33
  (R)-pantothenate + ATP = (R)-4'-phosphopantothenate + ADP + H(+) [RHEA:16373]
  Cofactors: NH4(+), K(+)
  Location: Cytoplasm
  Function: Catalyzes the phosphorylation of pantothenate (Pan), the first step in CoA biosynthesis.
  Evidence for the pathway: by sequence model
Step 5 of 5: Dephospho-CoA kinase, gene coaE (GOX1960), UniProt Q5FPK0, EC 2.7.1.24
  3'-dephospho-CoA + ATP = ADP + CoA + H(+) [RHEA:18245]
  Location: Cytoplasm
  Function: Catalyzes the phosphorylation of the 3'-hydroxyl group of dephosphocoenzyme A to form coenzyme A.
  Evidence for the pathway: by sequence model
